alkylacetylglycerophosphatase
Rhea reaction RHEA:18221

Enzyme classification: EC 3.1.3.59, alkylacetylglycerophosphatase
Equation: a 1-O-alkyl-2-acetyl-sn-glycerol 3-phosphate + H2O = a 1-O-alkyl-2-acetyl-sn-glycerol + phosphate
Left side:
- a 1-O-alkyl-2-acetyl-sn-glycerol 3-phosphate [1-alkyl-2-acetyl-sn-glycerol 3-phosphate(2−)]: CHEBI:58191; formula C5H8O7PR, charge -2; SMILES [1*]OC[C@H](COP(=O)([O-])[O-])OC(C)=O
- H2O [water]: CHEBI:15377; formula H2O, charge 0; SMILES O
Right side:
- a 1-O-alkyl-2-acetyl-sn-glycerol [1-alkyl-2-acetyl-sn-glycerol]: CHEBI:16291; formula C5H9O4R, charge 0; SMILES *OC[C@H](CO)OC(C)=O
- phosphate [hydrogenphosphate]: CHEBI:43474; formula HO4P, charge -2; SMILES O=P([O-])([O-])O
Reaction SMILES (left to right): [1*]OC[C@H](COP(=O)([O-])[O-])OC(C)=O.[H]O[H]>>*OC[C@H](CO)OC(C)=O.O=P([O-])([O-])O
Status: approved, chemically balanced.
Gene Ontology function: GO:0047647 alkylacetylglycerophosphatase activity
Cross-references: MetaCyc ALKYLACETYLGLYCEROPHOSPHATASE-RXN; KEGG R03454

Literature: PMID:4284998
